rno-miR-181d-3p
Rattus norvegicus, miRTarBase

Content: experimentally tested microRNA to target interactions; genes are those of the organism named

Repressed targets with strong evidence (2):
- Calm1 (calmodulin 1): In situ hybridization, Luciferase reporter assay, qRT-PCR, Western blot; PMID 26711345
- Map1b (microtubule-associated protein 1B): In situ hybridization, Luciferase reporter assay, qRT-PCR, Western blot; PMID 26711345
